Pathway: fatty acid biosynthesis
Organism: Ruminiclostridium cellulolyticum (strain ATCC 35319 / DSM 5812 / JCM 6584 / H10) (Clostridium cellulolyticum)

Class: Lipid metabolism

Member: Trans-2-enoyl-CoA reductase [NADH], gene fabV (Ccel_2273), UniProt B8I4V6, EC 1.3.1.44
  a 2,3-saturated acyl-CoA + NAD(+) = a (2E)-enoyl-CoA + NADH + H(+) [RHEA:18177]
  Function: Involved in the fatty acid synthesis (FAS II). Catalyzes the reduction of a carbon-carbon double bond in an enoyl moiety that is covalently linked to a coenzyme A (CoA).
  Evidence for the pathway: by sequence model
